ATP8B2-CDC50B P4-ATPase complex
Organism: Homo sapiens
Complex Portal accession: CPX-6303
Also called: ATP8B2-CDC50B flippase complex; Class 1b flippase complex
Assembly: Heterodimer

A membrane pump which actively translocates, or flips, phospholipids across cell membranes from the exoplasmic to the cytoplasmic leaflet of the lipid bilayer. This generates and maintains membrane lipid asymmetry, a property essential for a wide variety of cellular processes such as vesicle budding and intracellular vesicle trafficking. Transport is accomplished by cyclic changes between two main enzyme conformations, during which the ATP8B2 ATPase is phosphorylated by ATP at a conserved aspartate residue (Asp-411) and subsequently dephosphorylated. CDC50 proteins are required for transport of P4‐ATPases from the endoplasmic reticulum to their final destinations and may also affect the catalytic cycle of the complex.

Properties: ATP-dependent phosphorylation induces a large rotational movement of the actuator domain of the ATPase around the phosphorylation site in the phosphorylation domain. This is accompanied by lateral shifts of the first and second transmembrane helices, thereby allowing phospholipid binding. The phospholipid head group passes through the hydrophilic cleft, while the acyl chain is exposed toward the lipid environment.

Gene Ontology: plasma membrane (GO:0005886); flippase activity (GO:0140327); ATP binding (GO:0005524); ATPase activity (GO:0016887); phospholipid-translocating ATPase complex (GO:1990531)

Components:
1. ATP8B2 (Phospholipid-transporting ATPase ID, UniProt P98198), 1 copy
2. CDC50B (Cell cycle control protein 50B, UniProt Q3MIR4), 1 copy

EC: 7.6.2.1
Rhea reactions: RHEA:38567
Evidence: physical interaction evidence used in manual assertion (ECO:0000353); intact:EBI-9539311
References: PMID 27458383, PMID 20961850, PMID 30509129, PMID 26567335, PMID 25315773